Class: enzyme

Ligands:
rizavasertib (inhibitor, inhibition; human; PMID 19465931)

Target: CDC42 binding protein kinase beta
Family: GEK subfamily
Genes: human CDC42BPB; mouse Cdc42bpb; rat Cdc42bpb